MNXR100834: Indole 3 ethanol exchange

Reaction: indole-3-ethanol [side 1] = indole-3-ethanol [side 2]
Mass and charge balanced. Transport between compartments.
Compounds:
- indole-3-ethanol (MNXM1686; chebi:17890), C10H11NO, charge 0, SMILES OCCC1=CNC2=C1C=CC=C2

The same reaction in each source database:
- BiGG EX_ind3eth_e (Indole 3 ethanol exchange): Indole 3 ethanol C10H11NO [model boundary] = Indole 3 ethanol C10H11NO [extracellular]
- BiGG IND3ETHt (Tryptophol transport extracellular): Indole 3 ethanol C10H11NO [extracellular] = Indole 3 ethanol C10H11NO [cytosol]
- BiGG IND3ETHtm (Tryptophol transport mitochondrial): Indole 3 ethanol C10H11NO [mitochondrion] = Indole 3 ethanol C10H11NO [cytosol]
- ModelSEED rxn13324 (Tryptophol transport (extracellular; IND3ETHt; Tryptophol transport): Tryptophol [inside] = Tryptophol [outside]
- ModelSEED rxn13325 (Tryptophol transport (mitochondrial); IND3ETHtm; Tryptophol transport): Tryptophol [inside] = Tryptophol [outside]
